MNXR121484: reaction in the MetaNetX namespace

Reaction: 2-[(2'-methylsulfanyl)heptyl]maleate (MNXM164091) + 2 H(+) (MNXM1) + H2O (WATER) = 2-(7'-Methylthio)heptylmalic acid (MNXM5450)
Mass and charge balanced.
Compounds:
- 2-[(2'-methylsulfanyl)heptyl]maleate (MNXM164091; metacycM:CPD-19481), C12H18O4S, charge -2, SMILES CSCCCCCCC/C(=C/C(=O)[O-])C(=O)[O-]
- H(+) (MNXM1; mnx:PROTON), H, charge 1, SMILES [H+]
- H2O (WATER; mnx:WATER), H2O, charge 0, SMILES [H]O[H]
- 2-(7'-Methylthio)heptylmalic acid (MNXM5450; chebi:80975), C12H22O5S, charge 0, SMILES CSCCCCCCCC(O)(CC(=O)O)C(=O)O

The same reaction in each source database:
- MetaCyc RXN-18192: 2-[(7'-methylsulfanyl)heptyl]malate <=> 2-[(2'-methylsulfanyl)heptyl]maleate + H2O
- ModelSEED rxn44423: 2-(7'-Methylthio)heptylmalate = H2O + 2-[(2'-methylsulfanyl)heptyl]maleate
